Pathway figure: RNA-Seq Based De Novo Transcriptome Assembly and Gene Discovery of Cistanche deserticola Fleshy Stem
Paper: RNA-Seq Based De Novo Transcriptome Assembly and Gene Discovery of Cistanche deserticola Fleshy Stem. Yuli Li, et al. PLoS One. 2015;10(5):e0125722. PMC4418726, F3
Possible Homo sapiens genes, matched automatically to the figure's text: CAD, COMT, GOT1

Caption: The top and bottom panels showed the detailed pathways and genes involved in the biosynthesis of four types lignin and PhGs, respectively. Red diamonds represent the common pathway shared by lignin and PhGs. Green dotted lines were used to represent the synthesis pathway of 5-Hydroxyl-Guaiacyl lignin, which was identified in COMT deficient plants. Abbreviation: PAL(Phenylalanine ammonialyas), 4CL(4-coumarate-CoA ligase), CYP73A(trans-cinnamate 4-monooxygenase), CCR(cinnamoyl-CoA reductase), HCT(shikimate o-hydroxycinnamoyltransferase), F5H(ferulate-5-hydroxylase), COMT(3-O-methyltransferase), CCoAOMT(caffeoyl-CoA O-methyltransferase), CAD(cinnamyl-alcohol dehydrogenase), PER(peroxidase), CYP98A3(coumaroylquinate/coumaroylshikimate 3'-monooxygenase), CSE(caffeoylshikimate esterase), GOT1(aspartate aminotransferase), TAT(tyrosine aminotransferase), hisC(histidinol-phosphate aminotransferase) and AOC3(primary-amine oxidase).
